Type: chemical
Organism: Homo sapiens

Targets:
1. [this chemical] down-regulates the activity of TUBB3 by chemical inhibition. PMID 18945860
2. [this chemical] down-regulates the activity of Tubulin (protein family) by chemical inhibition. PMID 18945860

Regulator: ixabepilone
Identifier: CHEBI:63605